5,10-methylenetetrahydromethanopterin reductase
KEGG ortholog K00320
Symbol: mer
EC: 1.5.98.2

Reactions catalysed
5,10-Methylenetetrahydromethanopterin + Reduced coenzyme F420 <=> 5-Methyl-5,6,7,8-tetrahydromethanopterin + Coenzyme F420 (R04464)

Pathways
Methane metabolism (map00680)
Metabolic pathways (map01100)
Microbial metabolism in diverse environments (map01120)
Carbon metabolism (map01200)

Modules
Methanogenesis, CO2 => methane (M00567)

Functional classification
Enzymes > 1. Oxidoreductases > 1.5  Acting on the CH-NH group of donors > 1.5.98  With other, known, physiological acceptors > 1.5.98.2  5,10-methylenetetrahydromethanopterin reductase

Cross-references
COG: COG2141
GO: 0018537

References
te Brommelstroet BW et al. Purification and properties of 5,10-methylenetetrahydromethanopterin reductase, a coenzyme F420-dependent enzyme, from Methanobacterium thermoautotrophicum strain delta H. J Biol Chem 265:1852-7 (1990) PMID:2298726
Ma K and Thauer RK. Purification and properties of N5, N10-methylenetetrahydromethanopterin reductase from Methanobacterium thermoautotrophicum (strain Marburg). Eur J Biochem 191:187-93 (1990) PMID:2379499
